Pathway: ppGpp biosynthesis
Organism: Cronobacter sakazakii (strain ATCC BAA-894) (Enterobacter sakazakii)

Class: Purine metabolism

Sub-pathway: ppGpp from GTP
Step 2 of 2: Guanosine-5'-triphosphate,3'-diphosphate pyrophosphatase, gene gppA (ESA_03778), UniProt A7MQI3, EC 3.6.1.40
  guanosine 3'-diphosphate 5'-triphosphate + H2O = guanosine 3',5'-bis(diphosphate) + phosphate + H(+) [RHEA:13073]
  Evidence for the pathway: by sequence model
